Organism: Mus musculus
Source: PhosphoSitePlus regulatory sites

Modified sites with a known effect (3):
- Y596 phosphorylation: KLPGLRTyVDPHTYE | domain EphA2_TM | function: enzymatic activity, induced | PMID 20697431
- Y602 phosphorylation: TYVDPHTyEDPTQAV | domain EphA2_TM | process: carcinogenesis, altered; cell motility, altered | PMID 20697431
- Y779 phosphorylation: EDDPEAAyTTRGGKI | domain PK_Tyr_Ser-Thr | process: cell cycle regulation; carcinogenesis, altered; cell motility, altered | PMID 18515860; 20697431

Protein: Epha3 (Eph receptor A3)
Protein type: EC 2.7.10.1; KINASE; Kinase, protein; Membrane protein, integral; Protein kinase, TK; Protein kinase, tyrosine (receptor)
UniProt: P29319
